aromatase  (C7-C12 aromatase (ARO/CYC), mtmQ)

Organism: Homo sapiens
EC: 4.2.1.-

Transport:
	 3,5,7,9,11,13,15-Heptaoxo-hexadecanoyl-[acp] [Cytoplasm] <=> 7,9,12-Octaketide intermediate 1 [Cytoplasm] + 7,9,12-Octaketide intermediate 2 [Cytoplasm] + 7,9,12-Octaketide intermediate 3 [Cytoplasm] + Octaketide bicyclic intermediate [Cytoplasm]; enzyme in Cytoplasm